MNXR153887: Transport of 2-Methyl-3-Oxo-Valerate, Mitochondrial

Reaction: 2-methyl-3-ketovaleric acid (MNXM35256) [side 1] = 2-methyl-3-ketovaleric acid (MNXM35256) [side 2]
Mass and charge balanced. Transport between compartments.

The same reaction in each source database:
- BiGG 2M3OVACtm (Transport of 2-Methyl-3-Oxo-Valerate, Mitochondrial): 2-Methyl-3-Oxo-Valerate [cytosol] = 2-Methyl-3-Oxo-Valerate [mitochondrion]
- VMH 2M3OVACtm: 2-Methyl-3-Oxo-Valerate [mitochondrion] => 2-Methyl-3-Oxo-Valerate [cytosol]
